Partitioning defective 3 homolog (gene PARD3, UniProt Q8TEW0, HMDBP08503, locus 10p11.21); also called ASIP, Atypical PKC isotype-specific-interacting protein, CTCL tumor antigen se2-5, PAR-3, PAR3-alpha, PARD-3

Organism: Homo sapiens
Location: Cell membrane; Cytoplasm; Cytoplasm; Endomembrane system; cytoskeleton; Cell junction; Cell junction; tight junction; cell cortex
General function: Involved in protein binding
Specific function: Adapter protein involved in asymmetrical cell division and cell polarization processes. Seems to play a central role in the formation of epithelial tight junctions. Targets the phosphatase PTEN to cell junctions. Association with PARD6B may prevent the interaction of PARD3 with F11R/JAM1, thereby preventing tight junction assembly. The PARD6-PARD3 complex links GTP-bound Rho small GTPases to atypical protein kinase C proteins. Required for establishment of neuronal polarity and normal axon formation in cultured hippocampal neurons
Domains: PDZ (PF00595), DUF3534 (PF12053)

Associated metabolites:
Guanosine triphosphate

Gene Ontology:
Function: binding; protein binding

References:
PMID 14702039, PMID 15489334, PMID 19608861, PMID 18669648, PMID 19690332, PMID 15302935, PMID 17081983, PMID 17924679, PMID 18088087, PMID 19413330, PMID 15164054, PMID 18083107, PMID 18220336, PMID 17053785, PMID 15951569, PMID 19534553, PMID 17389395, PMID 19812038, PMID 12234671, PMID 11257119, PMID 10954424, PMID 10934474, PMID 11642408, PMID 12459187, PMID 11149944, PMID 16678097